ULK4P2 (Homo sapiens): relations recorded in Comparative Toxicogenomics Database

ULK4P2 is affected by aflatoxin B1 [PMID 27153756]; sunitinib [PMID 31533062]; valproic acid [PMID 29154799].